Ortholog: endomucin
KEGG ortholog K16664
Symbol: EMCN

[Functional classification]
KEGG Orthology (KO) > Not Included in Pathway or Brite > Unclassified: signaling and cellular processes > Signaling proteins

[Genes in model organisms]
Homo sapiens (human): EMCN
Mus musculus (house mouse): Emcn
Rattus norvegicus (rat): Emcn

[References]
Kinoshita M et al. Identification of human endomucin-1 and -2 as membrane-bound O-sialoglycoproteins with anti-adhesive activity. FEBS Lett 499:121-6 (2001) PMID:11418125
Liu C et al. Human endomucin is an endothelial marker. Biochem Biophys Res Commun 288:129-36 (2001) PMID:11594763
